Reaction catalysed:
- [phosphate](n) + D-glucose = [phosphate](n-1) + D-glucose 6-phosphate + H(+)
Rhea reactions: [phosphate](n) + D-glucose = [phosphate](n-1) + D-glucose 6-phosphate + H(+) (RHEA:22036)

Swiss-Prot proteins (4 in 4 organisms):
- Mycobacterium leprae (strain TN): ppgK (Q49988)
- Mycobacterium tuberculosis (strain ATCC 25177 / H37Ra): ppgK (A5U654)
- Mycobacterium tuberculosis (strain ATCC 25618 / H37Rv): ppgK (P9WIN1)
- Mycobacterium tuberculosis (strain CDC 1551 / Oshkosh): ppgK (P9WIN0)

This is EC 2.7.1.63, polyphosphate--glucose phosphotransferase.
Other names: polyphosphate glucokinase
Class: Transferases (EC 2.-.-.-) > Transferring phosphorus-containing groups (EC 2.7.-.-) > Phosphotransferases with an alcohol group as acceptor (EC 2.7.1.-)
Comments:
- Requires a neutral salt, e.g. KCl, for maximum activity.
- Also acts on glucosamine.
